Pathway figure: Potential Role for Epigenetically Mediated Trained Immunity in Food Allergy
Paper: A Potential Role for Epigenetically Mediated Trained Immunity in Food Allergy. Samira Imran, et al. iScience. 2020 Jun 26;23(6):101171. PMC7262566, F3
Possible Homo sapiens genes, matched automatically to the figure's text: IRF6, CD4, NELFCD

Caption: The Potential Role of Microbial Exposures and the Trained Immune Phenotype in Skewing the Th2 Phenotype(A) As shown by the proinflammatory response to LPS in allergic cells that have not had sufficient microbial exposures, causing epigenetic and metabolic rewiring of naive CD4 T cells, leading to improper development of the Th1 pathway and bias toward the Th2 phenotype. (B) The possible preventative role of BCG and microbial exposures in allergy, by inducing production of anti-inflammatory cytokines to ensure appropriate development of Th1/Th2 balance.
